Type: synthetic organic

Targets:
1. 5-HT1D receptor [HTR1D] (agonist, full agonist; pKi 6.1-6.6; human; PMID 8967979)
2. 5-ht1e receptor [HTR1E] (agonist, full agonist; pKi 6.9-7.0; human; PMID 8380639, 14744596)
3. 5-HT1F receptor [HTR1F] (agonist, full agonist; pKi 6.7; human; PMID 8380639)
4. 5-HT2A receptor [HTR2A] (agonist, full agonist; pKi 7.8; human; PMID 15322733)
5. 5-HT2A receptor [Htr2a] (agonist, full agonist; pKi 5.9; rat; PMID 11040033)
6. 5-HT2B receptor [HTR2B] (agonist, full agonist; pKi 7.9-8.3; human; PMID 15322733, 8078486, 15466450)
7. 5-HT2B receptor [Htr2b] (agonist, full agonist; pKi 8.0; rat; PMID 8450835)
8. 5-HT2C receptor [HTR2C] (agonist, full agonist; pKi 6.9-8.6; human; PMID 15322733, 10217294)
9. 5-HT4 receptor [Htr4] (agonist, full agonist; pKi 5.6-6.6; rat; PMID 8813606, 9225293)
10. 5-HT4 receptor [HTR4] (agonist, full agonist; pKi 5.8; human; PMID 15466450, 7796807)
11. 5-HT6 receptor [Htr6] (agonist, full agonist; pKi 5.5; rat; PMID 9798944)

Ligand: α-methyl-5-HT